Metabolic pathway of cholesterol synthesis and isoprene generation []
Significance of Exhaled Breath Test in Clinical Diagnosis: A Special Focus on the Detection of Diabetes Mellitus. Souvik Das, et al. J Med Biol Eng. 2016;36(5):605-624. PMC5083779, F3
